Curated chemical-gene interactions, Comparative Toxicogenomics Database (part 8 of 37)
Organism: Rattus norvegicus

The compound results in increased methylation of gene:
- 1700012B07Rikl, 9530082P21Rikl, A3galt2, Aadat, Aak1, Abca1, Abca17, Abca2, Abca4, Abcb1a, Abcb9, Abcc12, Abcc5, Abcc8, Abcc9, Abcd1, Abcd2, Abcf3, Abhd1, Abhd10, Abhd12, Abhd12b, Abhd17b, Abhd2, Abhd6, Abi2, Ablim3, Abr, Abraxas1, Abtb2, Acaca, Acadm, Acadvl, Acbd4, Ace3, Acot13, Acot7, Acox3, Acoxl, Acp4, Acp5, Acp6, Pxylp1, Acsbg1, Acsl4, Acsl5, Acsm3, Acss1, Actb, Actg2, Actr1a, Actrt2, Acvr1, Acvr2a, Acvr2b, Acyp1, Adam2, Adam32, Adam9, Adamts12, Adamts2, Adamts4, Adamts9, Adamtsl3, Adarb2, Adat1, Adcy2, Adcy5, Adcy9, Adgrf5, Adgrl4, Adh4, Adh5, Adh6, Adh6a, Adm2, Adnp2, Ado, Adora1, Adprhl1, Adprs, Adra1a, Adra1b, Adrm1, Aebp1, Afap1l1, Afdn, Aff3, Afg1l, Afg2a, Afg3l1, Afg3l2, Agap1, Agbl5, Ago3, Agpat3, Gpat3, Agtrap, Agxt, Ahi1, Ahnak, Ahsa2, Aif1l, Aip, Ak4, Ak7, Ak8, Akap11, Akap13, Akap5, Akap6, Akap8l, Akirin1, Akna, Akr1a1, Akr1b1, Akr1b10, Akr1b7, Akr7a2, Akt3, Aktip, Alad, Aldh1a2, Aldh1a3, Aldh1l2, Aldh5a1, Aldh6a1, Aldob, Alg11, Alg2, Alg3, Alg9, Alkbh3, Alkbh4, Alkbh8, Alox5, Alox5ap, Als2, Alx3, Amigo3, Anapc5, Angpt1, Angpt2, Angptl2, Angptl4, Ankle2, Ankrd10, Ankrd12, Ankrd13d, Ankrd2 (PMID 28505145)
- Ankrd23, Ankrd27, Ankrd39, Ankrd44, Ankrd55, Anks1b, Ano4, Ano6, Antkmt, Antxr1, Anxa3, Anxa5, Anxa8, Aopep, Aox1, Aox2, Aox4, Ap2a1, Ap4m1, Apaf1, Apc, Apoa1, Apoa2, Apoa4, Apoa5, Apobr, Arfgef1, Arhgap10, Arhgap12, Arhgap18, Arhgap24, Arhgap26, Arhgap28, Arhgap31, Arhgap8, Arhgdig, Arhgef12, Arhgef18, Arhgef28, Arhgef7, Arl6ip4, Armc9, Armcx1, Armcx3, Arnt2, Arpc1a, Arpc1b, Arsb, Arsj, Asah1, Asap1, Asb12, Asb2, Ascc3, Asgr1, Asgr2, Ash2l, Asic1, Asic2, Asip, Pard3, Aspg, Aste1, Atf1, Atf2, Atg101, Atg14, Atg4d, Atg7, Atl2, Atmin, Atoh8, Atp12a, Atp13a4, Atp13a5, Atp1a4, Atp5mc3, Atp6v0a1, Atp6v0a4, Atp6v0e1, Atp6v1h, Atp7b, Atp8b1, Atraid, Atrip, Atxn1, Atxn10, Atxn2l, Atxn3, Aup1, Azi2, Azin2, B3gat3, B3gnt2, B4galt3, B4galt4, B9d1, Baat, Bag1, Bag4, Banp, Bap1, Barhl2, Batf3, Baz1a, Baz2b, Bbs10, Bbs7, Bcl11a, Bcl2, Bcl2l10, Bcl2l11, Bcl2l12, Bcl2l14, Bclaf3, Bdh1, Bend6, Best1, Bet1, Bet1l, Bfsp1, Birc3, Bloc1s1, Bloc1s4, Bmi1, Bmp1, Bmp5, Bmp8a, Bmper, Bod1, Bpnt1, Brca2, Brd2, Brd7, Babam2, Btbd1, Btbd9, Btc, Btg1, Btg3, Bud13, Bud31, C10h17orf58, C13h1orf21, C18h18orf32, C1h15orf40, C1h9orf85, C1ql3, C1r, C1rl, C20h6orf15 (PMID 28505145)
- C2cd3, Catspert, C2h4orf17, C2h5orf22, C3h11orf96, Fam194c, C5h1orf50, C6, C8h11orf71, C8h15orf61, Caap1, Cab39l, Cabcoco1, Cabyr, Cacna1b, Cacna1d, Cacna1f, Cacna1s, Cacna2d1, Cacna2d3, Cacna2d4, Cacnb2, Cacnb4, Cacng4, Cacybp, Cadps, Calm1, Calm2, Caln1, Camk1d, Camk2b, Camk2n2, Camkk2, Camlg, Camsap1, Camta1, Canx, Cap2, Capn11, Capn2, Capn8, Capn9, Capns2, Capza1, Capzb, Ca12, Ca7, Ca8, Card10, Carhsp1, Cartpt, Casq1, Cast, Cat, Cavin1, Cavin2, Cbfa2t3, Cblb, Cbx5, Ccdc12, Ccdc148, Ccdc163, Ccdc169, Ccdc175, Ccdc181, Ccdc185, Ccdc22, Ccdc39, Ccdc40, Cep83, Ccdc47, Ccdc51, Ccdc60, Ccdc63, Ccdc71, Ccdc86, Ccdc91, Cchcr1, Ccl2, Ccl25, Ccl4, Ccl5, Ccl6, Ccl9, Ccm2, Ccn1, Ccn6, Ccna1, Ccne2, Ccng1, Ccno, Ccp110, Ccser1, Cct2, Cct4, Cct6b, Cd101, Cd180, Cd19, Cd200r1, Cd209e, Cd22, Cd24, Cd274, Cd300e, Cd300le, Cd320, Cd3d, Cd44, Cd48, Cd6, Cd63, Cd69, Cd79b, Cd84, Cd99l2, Cdc27, Cdc37l1, Cdc42bpa, Cdc42bpb, Cdc42ep1, Cdc42ep3, Cdca4, Cdca7l, Cdh13, Cdh15, Cdh2, Cdh23, Cdh5, Cdh8, Cdk5rap2, Cdkn2a, Cdkn2b, Cdkn3, Cdon, Cdyl, Cebpa, Cebpd, Cela2a, Celf2, Celf4, Celsr2, Cenpa, Cenpl, Cenpn, Cep112, Cep70, Cers3, Cert1, Ces1d (PMID 28505145)
- Ces1e, Ces1f, Ces2a, Ces2j, Cesl1, Cetn4, Cfap276, Cfap410, Cfap68, Cfap77, Cfap97, Cfap97d1, Cfi, Cgnl1, Cgref1, Cgrrf1, Ch25h, Chaf1b, Chat, Chchd1, Chchd5, Chchd6, Chd1, Chdh, Chfr, Chml, Chmp4c, Chmp7, Chn2, Chrd, Chrm3, Chrna2, Chst1, Chst11, Chst12, Chst13, Chst4, Chst8, Cib1, Cidea, Cilk1, Cilp2, Cimap1b, Cinp, Cipc, Cited4, Ciz1, Ckap2, Clcc1, Clcn2, Clcn5, Cldn19, Cldn2, Cldn20, Cldn8, Cldn9, Clec10a, Clec12a, Clec12b, Clec1b, Clec2l, Clec2m, Clec4m, Clec9a, Clic3, Clk4, Cln3, Cln8, Clns1a, Clock, Clpb, Clrn3, Clstn3, Clybl, Cmas, Cmc1, Cmklr1, Cmss1, Cmtr1, Cnfn, Cnga1, Cnksr3, Cnot2, Cnot6, Cntn3, Cntnap1, Cntnap4, Cntnap5b, Coasy, Cog1, Cog2, Cog7, Col11a2, Col13a1, Col23a1, Col26a1, Col27a1, Col2a1, Col6a2, Col6a4, Commd1, Commd3, Commd7, Commd8, Cops2, Cops6, Cops8, Copz1, Coq2, Coq8b, Corin, Coro1b, Coro2a, Cox16, Cox4i2, Cox7a2, Cox8b, Cplx2, Cpne2, Cps1, Cpsf3, Cpsf6, Cpsf7, Cpt1c, Cpvl, Cpz, Crabp1, Creb3l1, Crebrf, Crhbp, Crhr2, Crot, Crppa, Crtac1, Crtam, Crtc2, Cry2, Cryba4, Crybb2, Crybb3, Crygn, Csf1r, Csf3r, Csgalnact1, Csmd1, Csnk2a1, Cspp1, Csrnp3, Cstb, Ctbp1 (PMID 28505145)
- Ctbs, Ctdspl, Cthrc1, Ctnnbl1, Ctps1, Ctrc, Cttnbp2, Ctu1, Ctxn1, Ctxn3, Cuedc2, Cul1, Cul9, Cutal, Cux2, Cwc15, Cwc27, Cwh43, Cxcl17, Cyb561, Cyb561a3, Cyb5d1, Cyfip1, Cyfip2, Cyp11b1, Cyp11b2, Cyp20a1, Cyp2u1, Cyp39a1, Cyp3a2, Cyp3a23-3a1, Cyp4f17, Cyp8b1, Cyria, Cyth3, Dab2, Dact2, Dbi, Dcaf1, Dcaf10, Dcaf13, Dcaf7, Dcakd, Dcdc1, Dcdc2a, Dcdc2c, Dclk1, Dclre1a, Dcun1d2, Dcun1d4, Dcxr, Ddah1, Ddn, Ddr2, Ddx10, Ddx17, Ddx20, Ddx21, Ddx24, Ddx31, Ddx41, Ddx42, Ddx46, Ddx51, Dedd, Def8, DEFB12, Defb13, Defb21, Defb22, Defb23, Defb26, Defb29, Defb37, Defb38, Defb39, Defb47, Defb43, Dek, Dennd1a, Dennd6b, Depdc1b, Dgcr2, Dgcr6, Dgki, Dgkz, Dguok, Dhcr7, Dhodh, Dhx30, Dhx38, Dhx57, Diaph1, Dio3, Dip2a, Dipk2a, Dis3l, Disc1, Dlg4, Dlgap2, Dlk2, Dll4, Dmd, Dmrt2, Dmrtc1c1, Dmrtc2, Dmtn, Dnaaf9, Dnai7, Dnajb12, Dnajb8, Dnajc10, Dnajc15, Dnajc17, Dnajc25, Dnajc4, Dnajc7, Dnajc9, Dnase1l1, Dnase1l3, Dnm3, Dnmt1, Dnmt3b, Dock1, Dok7, Dop1b, Dpp4, Dpp7, Dpp8, Dpyd, Dqx1, Drd2, Drgx, Drosha, Dscam, Dscaml1, Dstn, Dtwd2, Dtx2, Dtx3l, Dus1l, Dus4l, Dusp18, Dusp3, Dvl2, Dydc2, Dym, Dynlt1, Dynlt3, Dyrk1a (PMID 28505145)
- Dyrk3, E2f4, Ebf1, Ebf4, Ece2, Eci1, Edar, Edn3, Eea1, Eef1b2, Eef1g, Eepd1, Efcab10, Efcab11, Efemp1, Efhd2, Efl1, Efna1, Efna5, Efnb2, Efnb3, Egf, Egfl6, Egfr, Egln2, Ehbp1l1, Ehd4, Ehf, Ehhadh, Ehmt1, Eif1ax, Eif2b3, Eif2d, Eif3b, Eif3c, Eif4ebp2, Eif5, Eif5a, Eipr1, Elac1, Elavl1, Elf2, Elf3, Elf5, Ell3, Elmo1, Elmo3, Elof1, Elovl1, Elp5, Elp6, Emc9, Emid1, Emilin1, Emp2, Endog, Eno2, Eno4, Enpp5, Enpp6, Entpd2, Entpd5, Entpd6, Entr1, Epas1, Epcip, Epha1, Epha5, Ephb1, Ephb2, Ephx2, Eprs1, Epsti1, Erbb4, Erc1, Erc2, Ercc6, Ereg, Erich1, Esm1, Espl1, Espn, Esr1, Esrrg, Ess2, Etnk1, Etnk2, Etv6, Eva1b, Evpl, Ewsr1, Exd2, Exo5, Exoc4, Exoc5, Exoc6, Exoc8, Exog, Exosc9, Extl2, Eya4, Ezr, F13a1, F2r, F2rl1, F2rl2, F5, F8, Fa2h, Fads2, Fads3, Fah, Fahd1, Faim2, Fam107b, Fam110a, Fam120a, Fam131b, Fam13a, Fam163a, Fam168a, Fam178b, Fam193b, Fam222b, Fam229b, Fam234a, Fam50a, Ripor2, Fam89b, Fan1, Farp1, Farp2, Farsb, Fasn, Fat1, Fat2, Fat3, Fat4, Faxc, Fbn2, Fbxl17, Fbxo15, Fbxo16, Fbxo2, Fbxo21, Fbxo48, Fbxo5, Fcer1g, Fchsd1, Fchsd2 (PMID 28505145)
- Fcnb, Fer, Fermt2, Fermt3, Ferry3, Fezf2, Ffar1, Ffar2, Ffar3, Ffar4, Fgd2, Fgf12, Fgf2, Fgf6, Fgf9, Fgfr1, Fgfr2, Fgfr4, Fgfrl1, Fggy, Fhip2b, Fhit, Fhod3, Fibcd1, Ficd, Filip1, Fip1l1, Fjx1, Fkbp2, Fkbp7, Flna, Flnb, Flot2, Flt4, Fmnl1, Fn3k, Fn3krp, Fndc3c1, Fndc5, Fntb, Foxa1, Foxk2, Foxn3, Foxn4, Foxp1, Foxp3, Fpr1, Fra10ac1, Fras1, Frem1, Frem2, Frg1, Frk, Frmd4a, Frs2, Fsaf1, Fscn1, Fstl4, Fstl5, Ftcd, Fto, Fundc1, Fut7, Fxn, Fxr2, Fxyd4, Fzd3, Fzd6, G0s2, Gaa, Gab1, Gab2, Gabbr2, Gabra3, Gabrb1, Gabrb2, Gabrq, Gabrr1, Gabrr2, Gad1, Gak, Galk2, Galm, Galnt10, Galnt13, Galnt18, Galnt2, Galnt9, Galntl5, Galntl6, Galr2, Gan, Ganab, Gap43, Gar1, Garin3, Gas2l1, Gas5, Drc4, Gata2, Gatd3a, Gatm, Gbe1, Gcg, Gcgr, Gck, Gclm, Gcm1, Gcm2, Gcn1, Gcnt1, Gcnt2, Gda, Gdap2, Gdf11, Gdf2, Gdf6, Gemin4, Gemin6, Get1, Gfer, Gfod1, Gfpt1, Gga1, Gga2, Ggt6, Ggt7, Gh1, Gin1, Gins1, Gja1, Gja4, Gkn2, Gla, Glcci1, Gldn, Glod4, Glra1, Glt6d1, Glycam1, Gmppb, Gmpr, Gmpr2, Gna12, Gnao1, Gnas, Gnb5, Gng10, Gng3, Gng5 (PMID 28505145)
- Gnpat, Golga2, Golga4, Golgb1, Golt1a, Golt1b, Gpc5, Gpd2, Gpld1, Gpn1, Gpr155, Gpr160, Gpr22, Gpr3, Gpr31, Gpr37, Gpr50, Gpr68, Gps1, Gpx2, Gpx3, Gramd1b, Gramd1c, Grb14, Grhl2, Gria1, Grid1, Grid2, Grik3, Grik4, Grin1, Grin2a, Grin2b, Grm1, Grm7, Grm8, Grp, Grpr, Grxcr1, Grxcr2, Gsap, Gsc2, Gsdmd, Gsdme, Gsk3b, Gskip, Gspt1, Gsr, Gss, Gsta2, Gsta3, Gsta5, Gstcd, Gstm5l, Gstm6, Gstm7, Gstp1, Gstp3, Gsx2, Qtman, Gtf2a1, Gtf2a1l, Gtf2h5, Gtf3c2, Gtpbp4, Gtpbp6, Gtpbp8, Gucy2g, Gypc, Gzf1, Gzma, Gzmk, H1f8, H2ac4, H2bc14, H6pd, Habp2, Hace1, Hadh, Hagh, Hamp, Haus4, Haus8, Havcr2, Hcls1, Hcn4, Hcrtr1, Hdac10, Hdac3, Hdac4, Hdac8, Hdac9, Hddc3, Hdgfl2, Hdhd3, Hdlbp, Helq, Helz, Hepacam2, Hephl1, Herc3, Hes1, Hes2, Hexd, Hexim1, Hexim2, Hgf, Hgfac, Higd1a, Hipk2, Hist1h2bo, Hivep2, Hjv, Hk2, Hmcn1, Hmga2, Hmgb1-ps33, Hmgb3, Hmgcr, Hmgn3, Hmgn5, Hmgn5b, Hmgxb4, Hmmr, Hmox1, Hnrnpa1, Hnrnpa3, Hnrnpc, Hoga1, Homer2, Hopx, Hp, Hpcal1, Hpd, Hpf1, Hps1, Hps4, Hpse, Hpse2, Hrh3, Hs3st3b1, Hs6st2, Hs6st3, Hsd11b1, Hsd17b1, Hsd3b2, Hsf1, Hsf4, Hspa2, Hspa5 (PMID 28505145)
- Hspb2, Hspb9, Hspbap1, Hspbp1, Htr1d, Htr2b, Htr2c, Htr7, Htt, Hus1, Hycc1, Iah1, Iapp, Ica1, Icam1, Icam2, Icam4, Icam5, Id2, Idh3b, Ido1, Idua, Ifi27, Ifit1, Ifit2, Ifit3, Ifnk, Ift22, Ift46, Ift74, Igf1, Igfals, Igfbp7, Igh-6l1, Igsf11, Igsf21, Igsf8, Ikbkg, Il13ra2, Il17rb, Il1a, Il1r1, Il1r2, Il1rap, Il1rapl2, Il1rl2, Il20ra, Il34, Il6st, Hacl2, Impa1, Impa2, Inca1, Inhca, Inka2, Inmt, Ino80d, Inpp4b, Inpp5e, Insl6, Insr, Insrr, Insyn2a, Ints12, Ints6, Ip6k1, Ipo7, Iqch, Irag1, Irak3, Irf1, Irf2bpl, Irf3, Irf6, Isca2, Iscu, Itga7, Itgad, Itgb1bp1, Itgb3, Itgb5, Itgb7, Itih4, Itk, Itpkc, Itpr1, Iyd, Jade3, Jak2, Jakmip1, Jam3, Jmjd1c, Jmjd6, Jph1, Jph3, Jtb, Kank3, Kars1, Kat14, Katna1, Kcna5, Kcna6, Kcnab2, Kcnb2, Kcnc1, Kcnc2, Kcnc4, Kcne3, Kcne5, Kcnf1, Kcnh1, Kcnh3, Kcnh6, Kcnh7, Kcnh8, Kcnip1, Kcnip4, Kcnj4, Kcnk10, Kcnk12, Kcnk13, Kcnk3, Kcnk5, Kcnma1, Kcnmb1, Kcnmb2, Kcnmb4, Kcnn3, Kcnq1, Kcnq5, Kcnt1, Kctd10, Kctd18, Kctd6, Kctd7, Kdm1b, Kdm2a, Kdm2b, Kdm4d, Kdm6b, Kdm8, Kdsr, Keap1, Khdrbs2, Khk, Kiaa1328, Kif13a, Kif16b, Kif1b, Kif21b (PMID 28505145)
- Kif23, Kif3a, Kif3b, Kif9, Kifbp, Kirrel3, Kiss1, Kit, Kl, Klc1, Klf11, Klf14, Klf15, Klhdc4, Klhdc8a, Klhl1, Klhl29, Klhl7, Klhl8, Klk13, Klk1c10, Klk1c12, Klk1c8, Klra17, Kmt5c, Kng1, Kng2, Kpna1, Kpna2, Kpna3, Kras, Krcc1, Krr1, Krt31, Krt33a, Krt33b, Krt34, Krt5, Krt75, Krt82, Krt83, Krt84, Krt85, Krt90, Krtap15-1, Krtap31-1, Krtcap3, Kti12, Kynu, Lama1, Lamb3, Lamc3, Laptm4a, Laptm4b, Large2, Larp4b, Lars2, Lat, Lats1, Lats2, Lbr, Lbx2, Lcn9, Lcp1, Ldah, Ldhal6b, Ldlrad4, Leap2, Lect2, Lemd3, Lfng, Lgals3, Lgals9, Lgi1, Lgi4, Lig3, Limch1, Limd2, Lin7a, Lingo4, Lipa, Lipc, Lipe, Lipg, Lipt2, Lmbrd1, Lmf2, Lmntd1, Lmo7, Lmod1, Lmx1a, Lonp2, Loxl3, Loxl4, Lpal2, Lpar1, Lpar3, Lpcat2, Lpgat1, Lrba, Lrch1, Lrit1, Lrit2, Lrmda, Lrp1, Lrp10, Lrp12, Lrp2, Lrp3, Lrrc10b, Lrrc2, Lrrc20, Lrrc23, Lrrc27, Lrrc34, Lrrc38, Lrrc45, Lrrc4c, Lrrc52, Lrrc63, Lrrc69, Lrrc71, Lrrc73, Lrrc8a, Lrrc8b, Lrrk1, Lrrk2, Lrrtm2, Lrrtm4, Lsg1, Lsr, Lss, Ltbp1, Ltbp3, Ltc4s, Ltf, Ltv1, Luc7l1, Ly49i9, Ly49s4, Ly49si1, Ly49si2, Ly49si3, Ly6e, Lyc2, Lyn, Lypd6b, Lyplal1, Lyrm7, Lyve1 (PMID 28505145)
- Lyzl1, Lyzl6, Lzts1, Mab21l3, Macf1, Macir, Maco1, Macrod1, Mad2l1bp, Mad2l2, Maea, Mafg, Mag, Magi1, Magi2, Mak, Mak16, Malrd1, Maml1, Maml3, Man1c1, Man2a1, Map2k5, Map3k13, Map3k3, Map3k4, Map3k9, Map4, Map4k3, Map4k4, Map7d1, Mapk10, Mapk11, Mapk12, Mapk1ip1l, Mapk4, Mapk8ip1, Mapkap1, Mapkapk2, Mapre1, Mapre3, Marchf1, Marchf11, Marchf2, Marchf3, Marchf5, Marcksl1, Masp2, Mat1a, Mat2b, Matn3, Max, Mbl1, Mblac2, Mbnl2, Mbnl3, Mboat2, Mcam, Mcee, Mchr1, Mcm2, Mcm5, Mctp2, Mcu, Mdk, Me2, Mea1, Mecom, Med10, Med27, Med6, Med7, Med8, Mefv, Megf10, Meiob, Meis1, Meox1, Mesd, Metrn, Mettl18, Mettl23, Mettl26, Mettl9, Mfap1a, Mfap3, Mfap3l, Mfap4, Mfn2, Mfng, Mfsd11, Mgat4a, Mgat4c, Mgat5b, Mgll, Mgmt, Mgst1, Mgst3, Mia, Mib2, Mical3, Mill2, Micu1, Micu2, Mif, Mindy3, Miox, Mipep, Mir101a, Mir105, Mir1188, Mir1224, Mir125a, Mir127, Mir1298, Mir136, Mir138-2, Mir144, Mir147, Mir148b, Mir150, Mir153, Mir188, Mir190a, Mir194-1, Mir195, Mir201, Mir203, Mir215, Mir218-1, Mir296, Mir298, Mir29a, Mir3085, Mir3099, Mir30c1, Mir30e, Mir3120, Mir324, Mir337, Mir34a, Mir3542, Mir3551, Mir3560, Mir3564, Mir3565, Mir3576, Mir3578, Mir3580, Mir3581 (PMID 28505145)
- Mir3585, Mir3592, Mir3596c, Mir362, Mir370, Mir431, Mir433, Mir434, Mir449a, Mir449c, Mir451a, Mir463, Mir465, Mir466d, Mir471, Mir493, Mir497, Mir499a, Mir500, Mir501, Mir509, Mir532, Mir540, Mir547, Mir582, Mir6216, Mir6324, Mir664-2, Mir665, Mir672, Mir673, Mir678, Mir741, Mir742, Mir743a, Mir743b, Mir802, Mir871, Mir878, Mir880, Mir881, Mir883, Mir92b, Mir99b, Mirlet7e, Mkks, Mlh3, Mllt3, Mln, Mlx, Mmgt2, Mmp11, Mmp14, Mmp17, Mmp2, Mmp23, Mms19, Mms22l, Mnat1, Mns1, Mob3b, Mocs3, Mogat1, Morc1, Morc3, Morf4l1, Mov10, Mpc1, Mpdz, Mpg, Mpnd, Mpp4, Mppe1, Mpped2, Mpv17l, Mpzl1, Mrgprd, Mrgpre, Mrgprf, Mrgprg, Mrgprx3, Mrm3, Mroh1, Mrpl14, Mrpl2, Mrpl4, Mrpl50, Mrpl9, Mrps10, Mrps16, Mrps2, Mrps25, Mrps27, Mrps30, Mrps34, Msh4, Msln, Msx2, Mta2, Mtap, Mtch1, Mtg2, Mthfd2, Mthfd2l, Mtm1, Mtmr6, Mtrex, Mtrf1l, Mtss2, Mtus1, Mtx1, Mug1, Mup4, Mup4l1, Mustn1, Mvb12b, Mvk, Myadml2, Mybbp1a, Mybpc2, Mycbp, Myd88, Myg1, Myh10, Myh14, Myh7b, Myl2, Myl3, Myl4, Mylip, Myl11, Myo10, Myo18a, Myo1a, Myo1b, Myo1d, Myo1g, Myo3b, Myo5b, Myo9b, Myod1, Myof, Myog, Myot, Myoz1, Myoz2, Mypn, Myt1l, N4bp2l1, N4bp2l2 (PMID 28505145)
- N4bp3, Hemk2, Naa12, Naa15, Naa30, Naalad2, Nab1, Nabp1, Naca, Nacad, Nadsyn1, Nae1, Nap1l5, Napg, Narf, Nasp, Nav2, Nav3, Ncam1, Ncaph2, Nckap1, Ncor1, Ncor2, Ncs1, Ndfip2, Nsmce3, Ndst3, Ndst4, Ndufa13, Ndufa7, Ndufa9, Ndufaf6, Ndufb10, Ndufs2, Ndufs4, Ndufv2, Ndufv3, Nebl, Necab3, Nectin3, Nedd1, Nek11, Nek9, Nelfcd, Nell1, Nell2, Nemp1, Neurl3, Neurod1, Neurog3, Nf1, Nfatc1, Nfatc2ip, Nfia, Nfu1, Nfx1, Nfxl1, Nfyc, Nherf1, Nhlrc2, Niban1, Nin, Nipal1, Nkain4, Nkap, Nkd1, Nkx2-2, Nlrp6, Nme3, Nme7, Nmu, Nnat, Nnmt, Noa1, Nol3, Nos1, Nos1ap, Nosip, Nostrin, Notch1, Notch2, Notch3, Notum, Npas2, Npdc1, Npffr1, Nphp4, Nphs2, Nploc4, Nppa, Nppb, Nprl3, Npsr1, Npy5r, Nr1h2, Nr1h4, Nr1i3, Nr3c1, Nr3c2, Nr4a1, Nr4a2, Nr5a1, Nr5a2, Nradd, Nrbp1, Nrcam, Nrg1, Nrg2, Nrg4, Nrxn1, Nsd1, Nsdhl, Nsl1, Nsmce2, Nsmce4a, Nt5c1b, Nt5dc1, Ntn1, Ntng1, Ntrk1, Nuak2, Nubp1, Nubp2, Nudt19, Nudt22, Nuf2, Numbl, Nup210l, Nup35, Nup42, Nup50, Nup58, Nup93, Nxf7, Nxt1, Oacyl, Ocel1, Ociad2, Ocrl, Odc1, Ogdhl, Ogfod1, Ogfod2, Oit3, Olfm4, Olfml2b, Olig1, Olig2, Olig3, Olr1271 (PMID 28505145)
- Opa1, Opn3, Opn5, Or10d5, Or10d5j, Or10p22, Or10s1, Or11h23b, Or12k5, Or12k7, Or13a1, Or1f29, Or1l8, Or2c1, Or2w6, Or51a25b, Or51a39, Or51a7, Or51e1, Or51f1f, Or51f23c, Or51f5, Or51s1, Or52k1, Or52k2, Or52m1, Or52p2, Or52r1, Or52r1c, Or6c208, Or6c6b, Or6s1, Or7r1, Or8a1, Or8b101d, Or8b1b, Or8b1c, Or8b4, Or8b43, Or8b43b, Or8b46c, Or8b46d, Or8b51b, Or8b53, Or8b53b, Or8b8, Or8b9, Or8c10b, Or8c13, Or8c16c, Or8c17, Or8c18, Or8c19, Or8c9, Orai2, Ormdl2, Osbpl2, Osbpl5, Ost4, Ostc, Otog, Otub2, Otulinl, Oxct2a, Oxgr1, Oxsr1, P3h1, P3h2, P4ha2, Pabir1, Pabpc4, Pacrg, Pafah1b2, Paics, Pak1ip1, Pak3, Pals2, Pam, Pamr1, Panx3, Papola, Papss1, Papss2, Pard3b, Pard6b, Parl, Parp1, Parp14, Parp9, Pawr, Pax1, Pax4, Pbx3, Pc, Pccb, Pcdh15, Pcgf1, Pcgf3, Pclo, Pcmt1, Pcnx1, Pcp4, Pcp4l1, Pcsk2, Pcsk5, Pctp, Pcyt2, Pdcd1lg2, Pdcd4, Pdcd5, Pde10a, Pde1a, Pde3a, Pde4d, Pde4dip, Pde6b, Pde6c, Pde7a, Pde9a, Pdgfrb, Pdha1, Pdhb, Pdia2, Pdia5, Pdia6, Pdlim4, Pdlim5, Pdp1, Pdp2, Pds5b, Pdzd2, Pdzrn3, Pdzrn4, Pea15, Pear1, Pecr, Peds1, Peli1, Pepd, Per3, Perp, Pex5, Pfdn1, Pfdn2, Pfdn5, Pfkfb4, Pfkm, Pfn2, Pgam2, Pgap1 (PMID 28505145)
- Pgap4, Pgbd5, Pglyrp1, Pgm2l1, Phactr1, Phactr2, Phex, Phf10, Phf11, Phf11b, Phka1, Phka2, Phldb1, Phlpp1, Phox2a, Phtf2, Phyhd1, Phyhipl, Pi4k2a, Pi4k2b, Pi4kb, Pias1, Pih1d1, Pik3ap1, Pik3c2g, Pik3r1, Pip5k1b, Pitpnm1, Pitpnm2, Pja2, Pkd2l2, Pkib, Pkmyt1, Pknox2, Pkp1, Pla2g12a, Pla2g4a, Pla2g4b, Plaa, Plagl2, Plcb1, Plcb3, Plcb4, Plcd3, Plcg2, Pld1, Plekha3, Plekhd1, Plekhf2, Plekhg4, Plg, Plgrkt, Plin5, Pln, Plod1, Plpp3, Plpp6, Plxdc1, Plxdc2, Plxna3, Plxnb2, Plxnd1, Pnck, Pnisr, Pnma3, Pnma5, Pnoc, Pnpla3, Podxl2, Pofut1, Pogk, Poglut1, Pogz, Pold1, Pold3, Pole3, Polh, Polk, Polq, Polr1b, Polr1f, Polr1has, Polr2h, Polr2j, Polr3b, Polr3e, Pot1, Pou2f3, Pou5f1, Ppa1, Pparg, Ppil1, Ppil4, Ppip5k2, Ppm1h, Ppm1j, Ppme1, Ppp1ca, Ppp1cc, Ppp1r14bl, Ppp1r14d, Ppp1r1a, Ppp1r7, Ppp1r9a, Ppp2cb, Ppp2r1b, Ppp2r2c, Ppp2r3a, Ppp2r3c, Ppp2r5e, Ppp4r1, Ppp4r4, Ppp6r1, Ppp6r2, Pptc7, Prc1, Prdm1, Prdm11, Prdm2, Prdx1, Prdx6, Preb, Prelid2, Prelid3a, Prep, Prex1, Prickle1, Prickle2, Prickle3, Prim1, Prima1, Prkaa2, Prkacb, Prkag1, Prkag2, Prkg1, Prkn, Prkra, Prkrip1, Prmt1, Prmt2, Prmt5, Proca1, Prorp, Prox1, Prpf40b, Prr15, Prr18, Prr30, Prr5 (PMID 28505145)
- Prrc1, Prrg2, Prrg4, Prss12, Prss42, Prss44, Prtg, Prxl2a, Psapl1, Psg19, Psma6, Psma7, Psmb11, Psmb2, Psmb4, Psmb7, Psmb8, Psmb9, Psmc3ip, Psmc5, Psmd13, Psmd2, Psmd7, Psmd9, Psme2, Psmg1, Psmg2, Psors1c2, Ptbp2, Ptcd2, Ptch2, Ptchd1, Ptgdr2, Ptgfr, Ptgr2, Ptgr3, Pth1r, Ptk7, Ptpdc1, Ptpn1, Ptpn12, Ptpn20, Ptpn4, Ptpn5, Ptprcap, Ptprf, Ptprg, Ptprk, Ptprm, Ptprn2, Ptpro, Ptprq, Ptprr, Ptprt, Pudp, Purg, Pwp1, Pwp2, Pwwp2b, Pxk, Pycr1, Pygb, Pyroxd1, Pyroxd2, Qprt, Qser1, Rab11a, Rab11b, Rab12, Rab13, Rab15, Rab31, Rab32, Rab34, Rab35, Rab3gap2, Rab3il1, Rab40b, Rab4b, Rab9a, Rabep1, Rabepk, Rabgap1l, Rabgef1, Rabggtb, Rad50, Rad51ap1, Rad52, Rad54l2, Rai14, Ralbp1, Ralgapa1, Ralgapb, Ralgds, Ramp3, Ran, Rap1gap2, Rapgef3, Rapgef6, Rarg, Rars1, Rasal3, Rasgrp3, Rassf5, Rb1cc1, Rbfox1, Rbfox2, Rbfox3, Rbks, Rbl2, Rbm20, Rbm24, Rbm26, Rbm34, Rbm47, Rbp1, Rbp2, Rbp3, Rbpj, Rcan2, Rchy1, Rcor1, Rcsd1, Rd3l, Rec114, Rec8, Recql, Reep3, Reln, Rem2, Ren, Rere, Retreg3, Rev1, Rexo2, Rexo5, Rfk, Rfng, Rft1, Rftn1, Rfx5, Rfx7, Rfxap, RGD1559536, Rgma, Rgs10, Rgs12, Rgs17, Rgs20, Rgs3 (PMID 28505145)
- Rgs4, Rgs7, Rgs7bp, Rgs9bp, Rhbdl1, Rhbdl3, Rheb, Rho, Rhod, Rhoj, Rhoq, Rhot1, Rhot2, Rhoxf12, Rhoxf8, Rhoxf2b, Rhoxf7, Ribc1, Rig1, Riiad1, Rimbp2, Rims1, Rims3, Rin2, Rin3, Riok1, Ripk4, Rln1, Rmdn2, Rmdn3, Rnase11, Rnase12, Rnase1l1, Rnase1l2, Rnase6, Rnase9, Rnf114, Rnf125, Rnf135, Rnf138, Rnf141, Rnf144a, Rnf144b, Rnf145, Rnf150, Rnf151, Rnf17, Rnf19a, Rnf19b, Rnf2, Rnf20, Rnf217, Rnf26, Rnf34, Rnf8, Rnpep, Rnps1, Robo1, Robo2, Ror1, Ror2, Rp2, Rp9, Rpap3, Rpgrip1l, Rpl17, Rpl28, Rpl31, Rpl34, Rplp1, Rps19, Rps6ka2, Rps6ka3, Rptor, Rragc, Rras, Rreb1, Rrh, Rrm2, Rsl1d1, Rsph14, Rsph9, Rspry1, Rsu1, RT1-Bb, RT1-Da, RT1-DOb, RT1-M1-5, RT1-M2, Rtkn2, Rtn1, Rufy1, Rundc3b, Runx2, Rusf1, Rxfp1, Rxfp2, Rxfp3, Rxra, Rxrb, Rxrg, Ryk, S100z, S1pr2, S1pr3, S1pr5, Sag, Samd13, Samd4a, Samd5, Samd7, Samm50, Sapcd2, Sar1a, Sardh, Sars1, Sat2, Saxo1, Saxo2, Saxo4, Saxo5, Sbf1, Scaf1, Scaf11, Scamp1, Scap, Scara5, Scd, Scel, Scfd2, Scg3, Scgb3a1, Schip1, Scmh1, Scml4, Scn10a, Scn1a, Scn2a, Scn4a, Scn5a, Scn8a, Scrg1, Scrt2, Scx, Scyl3, Sdhc, Sec14l1, Sec22b, Sec24c, Sec61a1 (PMID 28505145)
- Sec62, Secisbp2, Sel1l2, Selenbp1, Sema3d, Sema3e, Sema3g, Sema4c, Sema4f, Sema5b, Semg1, Senp7, Sepsecs, Septin6, Septin8, Septin9, Serinc4, Serpinc1, Serpinh1, Setd2, Sez6l, Sf3b5, Sfmbt1, Sfmbt2, Sfrp5, Sfswap, Sft2d1, Sftpa1, Sftpc, Sfxn1, Sgcd, Sgce, Sgf29, Sgk1, Sgms1, Sgms2, Sgo2, Sgsm1, Sh2b2, Sh2d2a, Sh2d4a, Sh2d4b, Sh3bgrl2, Mnmip1, Sh3gl1, Sh3gl3, Sh3kbp1, Sh3pxd2a, Sh3rf1, Sh3rf2, Shank1, Shank2, Shank3, Sharpin, Shc3, Shisa5, Shisa6, Shoc2, Shroom3, Siah3, Sidt2, Sik3, Sil1, Sim1, Sipa1, Sipa1l2, Sipa1l3, Sirt3, Sirt4, Sirt5, Sirt7, Six2, Six4, Skap1, Skic8, Slain1, Slain2, Slamf6, Slamf7, Slc10a4, Slc10a5, Slc12a3, Slc12a7, Slc14a1, Slc14a2, Slc15a5, Slc16a11, Slc16a12, Slc16a2, Slc16a7, Slc17a5, Slc17a7, Slc17a9, Slc18a1, Slc19a2, Slc1a1, Slc1a2, Slc22a15, Slc22a18, Slc22a3, Slc22a4, Slc22a7, Slc24a1, Slc24a2, Slc24a3, Slc24a4, Slc25a1, Slc25a10, Slc25a17, Slc25a27, Slc25a3, Slc25a33, Slc26a2, Slc26a7, Slc27a2, Slc28a3, Slc29a1, Slc29a3, Slc2a13, Slc2a4, Slc2a9, Slc30a3, Slc30a7, Slc34a2, Slc35b4, Slc35c1, Slc35f1, Slc35f6, Slc35g1, Slc38a6, Slc39a1, Slc39a11, Slc39a9, Slc44a2, Slc44a3, Slc48a1, Slc49a4, Slc4a11, Slc4a1ap, Slc4a7, Slc50a1, Slc5a11, Slc5a1l1, Slc66a2, Slc6a15, Slc6a17, Slc6a18, Slc6a19, Slc6a2, Slc6a5 (PMID 28505145)
- Slc6a7, Slc6a8, Slc7a5, Slc7a7, Slc9a1, Slc9a2, Slc9a4, Slc9a5, Slc9a8, Slc9a9, Slc9b1, Slco1a5, Slco5a1, Slco6b1, Slit2, Slit3, Slx4ip, Smad1, Smad4, Smarca1, Smarca2, Smarcb1, Smarcc1, Smarcd1, Smc1a, Smco4, Smim38, Smoc1, Smoc2, Smok2a, Smtnl2, Smug1, Smurf1, Smurf2, Smyd1, Snai1, Sncaip, Sncb, Snd1, Snip1, Snrpa, Sntb1, Sntg2, Snx17, Snx27, Snx29, Snx5, Snx8, Snx9, Sobp, Socs2, Socs5, Socs6, Sod3, Sohlh2, Sorcs2, Sorcs3, Sos1, Sost, Sowahc, Sox13, Sox15, Sox17, Sox5, Sox6, Spa17, Spaca3, Spaca6, Spag11b, Spag16, Spag6l, Spart, Spata13, Spata18, Spata19, Spats2, Spib, Spink2, Spink6, Spink8, Spint1, Spire1, Spn, Spns1, Spns2, Spns3, Spock1, Spon1, Spon2, Spopfm2l1, Spopfm2l2, Spout1, Spred2, Sprtn, Spry2, Spsb1, Spsb3, Spsb4, Sptb, Sptbn1, Sptlc1, Spx, Sqstm1, Srf, Srgn, Srm, Srp14, Srp19, Srp54a, Srp68, Srp72, Srp9, Srpk2, Srsf2, Srsf6, Srxn1, Ss18l1, Ssh3, Sstr2, Ssu72, Ssx2ip, St3gal1, St6galnac1, St6galnac2, St6galnac3, St6galnac5, St7, St7l, St8sia6, Stab2, Stambp, Stap2, Stard10, Stard6, Stard8, Stat1, Stat3, Stat5b, Stat6, Stau2, Stc2, Stimate, Stip1, Stk26, Stk32c, Stk39, Ston1, Ston2, Stpg4, Strada (PMID 28505145)
- Stub1, Stx17, Stx8, Stxbp4, Stxbp5, Stxbp6, Sufu, Sulf1, Sult1c2a, Sult4a1, Susd4, Sv2b, Svs3b, Svs4, Svs5, Svs6, Swi5, Swt1, Syce3, Syn2, Syndig1l, Syngr3, Synj2, Synj2bp, Synpo, Syp, Syt1, Syt12, Syt17, Syt6, Sytl1, T2, Tac3, Tacc2, Taco1, Tacr1, Tada1, Taf13, Tafa5, Tagln, Tagln3, Tanc1, Taok3, Tap1, Tap2, Tars1, Tars3, Tas1r1, Tas2r126, Tas2r135, Tbc1d10c, Tbc1d20, Tbc1d2b, Tbc1d8, Tbcd, Tbcel, Tbl3, Tbrg1, Tbrg4, Tbx19, Tcam1, Tcea1, Tceanc, Tcerg1l, Tcf21, Tcf4, Tcf7l2, Tcl1a, Tcp10b, Tcta, Tdrd1, Tdrd5, Tdrd6, Tdrkh, Tec, Tecta, Tekt1, Tekt2, Tenm2, Tenm3, Tenm4, Tesk2, Tex15, Tex19.2, Tex21, Tf, Tfip11, Tg, Tgfbi, Tgfbr1, Tgfbr2, Tgm3, Them4, Them5, Thnsl2, Alyref, Thoc6, Thpol1, Thsd7b, Thumpd1, Thumpd2, Tigd5, Timm44, Timm9, Tjp2, Tkt, Tktl2, Tlcd1, Tlcd5, Tle4, Tll2, Tlnrd1, Tlr5, Tm2d2, Tm2d3, Tm6sf1, Tm9sf4, Tma16, Tma7, Tmc5, Tmc7, Tmcc3, Tmed10, Tmeff2, Tmem100, Slc38a12, Tmem106b, Tmem106c, Tmem109, Tmem117, Tmem132a, Tmem132d, Tmem134, Tmem14a, Tmem14c, Tmem150a, Tmem150b, Tmem158, Tmem164, Tmem167b, Tmem17, Tmem174, Tmem178b, Tmem181, Tmem182, Tmem186, Tmem198b, Tmem200a, Tmem200c, Tmem208 (PMID 28505145)
- Tmem214, Tmem222, Tmem237, Tmem242, Tmem247, Tmem248, Tmem252, Tmem263, Tmem266, Tmem268, Tmem269, Cdc50a, Tmem37, Tmem41b, Tmem50a, Tmem52b, Tmem54, Tmem60, Tmem71, Tmem72, Tmem88, Tmem98, Tmie, Tmod2, Tmprss15, Tmtc2, Tmx4, Tnfrsf10b, Tnfrsf12a, Tnfrsf19, Tnfrsf25, Tnnc1, Tnrc18, Tnrc6a, Tnrc6b, Tom1, Tom1l1, Tomm40l, Top1mt, Top2b, Tox, Tp53, Tp53inp1, Tpk1, Tpte2, Tpx2, Tradd, Traf3, Traip, Trak1, Trappc10, Trappc2b, Trappc8, Trarg1, Trem1, Trem3, Trerf1, Trex1, Trh, Trim10, Trim13, Trim14, Trim21, Trim26, Trim36, Trim37, Trim44, Trim46, Trim8, Triqk, Trmt10b, Trmt112, Trpc3, Trpc4, Trpc5, Trub1, Tsbp1, Tsen15, Tsnax, Tspan14, Tspan5, Tspan8, Tspyl1, Tspy26, Tspyl4, Tssk4, Tssk5, Ttbk1, Ttbk2, Ttc1, Ttc29, Ttc3, Ttc39c, Ttc39d, Ttc6, Ttc9, Ttc9c, Ttf2, Tti2, Ttl, Tubg1, Tubg2, Tubgcp6, Tufm, Tuft1, Tulp4, Tut1, Twf1, Twist2, Twsg1, Txndc12, Txndc15, Txndc2, Tymp, Uap1l1, Uba2, Uba7, Ubald1, Ubash3b, Ube2g1, Ube2ql1, Ube2v1, Ube3b, Ube4b, Ubp1, Ubr1, Ubtd1, Ubxn6, Uck1, Ucn, Ucp3, Uggt1, Uimc1, Unc5b, Unc79, Upb1, Upk3bl1, Upp2, Uqcc3, Uqcrq, Urb1, Urgcp, Uri1, Urod, Use1, Usf2, Ush1c, Usp34, Usp43, Usp45 (PMID 28505145)
- Usp46, Usp53, Usp54, Ust, Utrn, Uvssa, Vac14, Vamp3, Vapa, Vash2, Vav2, Vav3, Vcan, Vcf1, Vdr, Vegfb, Vgll4, Vom1r28, Vom1r59, Vom1r60, Vom2r37, Vom2r38, Vom2r51, Vom2r56, Vom2r57, Vom2r62, Vom2r69, Vom2r7, Vom2r76, Vps16, Vps18, Vps26c, Vps37b, Vps50, Vps53, Vps54, Vrk2, Vsnl1, Vstm5, Vsx1, Vsx2, Vti1a, Vwa5b2, Vwc2l, Wac, Wap, Wars2, Washc1, Wdfy2, Wdhd1, Wdr20, Wdr31, Wdr35, Wdr45b, Wdr47, Wdr5b, Wdr7, Wdr70, Wdtc1, Wfdc15b, Whrn, Wif1, Wipf1, Wiz, Wnt10b, Wnt2b, Wnt3, Wnt8b, Wwox, Xcl1, Xpnpep1, Xpnpep3, Xpo4, Xpo5, Xrcc5, Xylb, Yap1, Ybey, Ybx3, Yeats2, Yipf3, Ythdf1, Ywhab, Ywhag, Zap70, Zar1, Zbtb1, Zbtb14, Zbtb16, Zbtb18, Zbtb20, Zbtb33, Zbtb39, Zbtb48, Zbtb7c, Zc2hc1b, Zc3h12a, Zc3h3, Zc3h7a, Zc3h8, Zcchc24, Zcchc4, Zdhhc12, Zdhhc14, Zdhhc20, Zdhhc23, Zdhhc6, Zdhhc7, Zer1, Zfand5, Zfat, Zfp13, Zfp14, Zfp143, Zfp280b, Zfp358, Zfp362, Zfp36l2, Zfp37, Zfp385b, Zfp410, Zfp423, Zfp483, Zfp516, Zfp521, Zfp608, Zfp609, Zfp637, Zfp691, Zfp709, Zfp710, Zfp777, Zfp800, Zfp830, Zfp831, Zfp958, Zfpm2, Zfyve21, Zfyve9, Zic2, Zim1, Zkscan1, Zmiz1, Zmym4, Zmynd11, Zmynd8, Znrd2, Zp1, Zp3, Zpr1 (PMID 28505145)
- Zrsr2-ps1, Zscan21, Zscan25, Zswim7, Zyx, Zzz3 (PMID 28505145)
- Ppargc1a (PMID 25572651)

The compound results in increased expression of protein:
- Abhd14b, Acaa1a, Acaa2, Acadvl, Acot2, Acsl1, Acy1, Afp, Agxt, Ak2, Ampd2, Apmap, Arcn1, Arvcf, Atic, Atp1a1, Atp5mg, Atp5pf, mt-Atp8, Baat, Bckdhb, Bsg, Btf3, C3h9orf50, Calm3, Cap1, Cnpy2, Col1a1, Cotl1, Cox7a2, Ccn2, Ctnnb1, Ctnnd1, Ctsz, Cyp2a1, Cyp2b1, Cyp2c22, Cyp3a2, Cyp3a23-3a1, Cyp4f1, Ddx3y, Ddx5, Dkc1, Dmrtc2, Dpp3, Eci1, Eif2s1, Eif3l, Eno1, Etfdh, Fahd1, Fbp1, Gamt, Gcdh, Gldc, Glyr1, Gpam, H2bc27, H4f3, Haao, Hdhd3, Hmgcs2, Hmgn2-ps4, Hnrnpd, Hsd17b2, Itga2b, Kcnk12, Ldha, Lims1, Mogat3, Mpst, Mrpl20, Myo1c, Ndufa8, Ndufv1, Nnt, Nomo1, Nos2, Pck1, Pcyt2, Pdia4, Pgk1, Pklr, Plec, Pmpcb, Poldip2, Pon1, Ptbp1, Ptpn22, Rhoc, Rpl13a, Rpl23, Rpl27, Rpl30, Rpl39, Rplp0, Rps28-ps3, Rps8, Samhd1, Slc1a5, Slc25a10, Sptan1, Sult2a6, Tecr, Tf, Tm9sf2, Tmed10, Tpi1, Trim25, Ttc39d, Tufm, Txn1, UGT2B17, Umps, Upb1, Uqcr10, Ush1c, Usp36, Vcp, Vps35, Wdr1, Xpnpep1, Zmynd8 (PMID 32145629)
- Ahsg, Alcam, Ap3b1, Atad3a, Atp11a, Bbx, Ccdc88b, Cd8b, Cit, Ctnnd2, Dnah7, Eif3a, Ercc6l2, Fcgrt, Fetub, Frg1-ps1, Hdgfl2, Hdlbp, Itga11, Itpr3, Kng2, L3mbtl2, Lbr, Mast2, Mcm5, Myh14, Ncapd3, Nr1i2, Retsat, Rfc1, Rfx5, Rgs9, Scn9a, Secisbp2, Sin3a, Snx13, Sptb, Stx4, Sulf1, Sycp1, Taf6l, Tbc1d1, Tbc1d22b, Tcf20, Unc13c, Wnt4 (PMID 24552547)
- Anxa2, Apoa1, Cbr3, Cnn3, Gsto1, Hnrnpk, Hprt1, Hspa5, Kdr, Ndufv2 (PMID 22649256)
- Adipoq, Gdi2, P4hb, Prdx2, Raf1, Sh3bgrl, Ywhae, Ywhah (PMID 20219716)
- Amy1, Dpp4, G6pc1, Lep, Slc3a1 (PMID 37570835)
- Eif4e, Gnrh1, Mtor, Pik3cg, Rptor (PMID 35567931)
- Akt2, Akt3, Cdkn1a, Src (PMID 24884420)
- Becn1, Il6, Sqstm1, Tlr4 (PMID 31551937)
- Cdh2, Fshb, Gja1, Tjp1 (PMID 19782717)
- Rxra, Rxrb, Rxrg, Slc27a6 (PMID 31129395)
- Ace, Ace2, Kng1 (PMID 38027817)
- Alb, Enam, Klk4 (PMID 23764278)
- Cyp17a1, Hsd11b1, Hsd3b1 (PMID 29524480)
- Dlg4, Syn1, Syp (PMID 36803626)
- Dll4, Hey1, Notch1 (PMID 29438945)
- Elovl2, Fabp4, Plin2 (PMID 36835180)
- Fasn, Ppara, Srebf1 (PMID 25112833)
- Gabra1, Gad1, Slc6a12 (PMID 37926988)
- Hsp90aa1, Hsp90ab1, Hspa8 (PMID 15229138)
- Jak1, Mapk8, Stat1 (PMID 39722417)
- Ldlr, RAS, Rhoa (PMID 32429515)
- Snap23, Stxbp4, Vamp2 (PMID 28739533)
- Ache, Maoa (PMID 32428650)
- Apaf1, Bax (PMID 23328667)
- Cat, Glrx2 (PMID 36328215)
- Ccl2, Tnf (PMID 30580332)
- Cdkn1b, Esr2 (PMID 20692330)
- Dnmt3a, Dnmt3b (PMID 21827818)
- Erbb3, Ncoa1 (PMID 19590682)
- Fabp3, Pparg (PMID 39307384)
- Fos, Jun (PMID 27743673)
- Fto, Mettl3 (PMID 37495067)
- Gfap, Mapt (PMID 35648353)
- Hdac6, Myc (PMID 34910997)
- Il17a, Rela (PMID 31661889)
- Il18, Nlrp3 (PMID 35465754)
- INS-1, Slc2a2 (PMID 38844119)
- Insr, Irs1 (PMID 27836638)
- Mat1a, Mat2a (PMID 24449424)
- Ncoa2, Ncoa3 (PMID 19379760)
- Nkx2-1, Pax8 (PMID 23238275)
- Pdgfra, Pdgfrb (PMID 12604637)
- Thra, Thrb (PMID 27993100)
- Agt (PMID 30677511)
- Ahr (PMID 31489946)
- Amelx (PMID 27257137)
- Ar (PMID 16406770)
- C3 (PMID 11086226)
- Capn1 (PMID 27189055)
- Casp3 (PMID 16909604)
- Casp9 (PMID 17322771)
- Ccnb1 (PMID 29128613)
- Cd36 (PMID 36291063)
- Cd68 (PMID 34165232)
- Clu (PMID 21536718)
- Cycs (PMID 38348715)
- Cyp11a1 (PMID 26209791)
- Cyp19a1 (PMID 20821433)
- Dkk1 (PMID 25381574)
- Dnm1l (PMID 31344369)
- Dnmt1 (PMID 32450286)
- Egfr (PMID 31771501)
- Ephx1 (PMID 27208089)
- Esr1 (PMID 15548368)
- Ezh2 (PMID 25088689)
- Fas (PMID 25454643)
- Faslg (PMID 25461909)
- Fshr (PMID 28355696)
- Fstl1 (PMID 28285737)
- Gh1 (PMID 19145065)
- Got1 (PMID 33847390)
- Gpt (PMID 30641872)
- Grin1 (PMID 12411739)
- H2ax (PMID 23788033)
- Hdac2 (PMID 34838597)
- Hmgcr (PMID 32339907)
- Hmox1 (PMID 36206637)
- Hsd17b1 (PMID 31369804)
- Hspd1 (PMID 37715411)
- Igf1 (PMID 22842222)
- Il1b (PMID 27925325)
- Ins1 (PMID 22101236)
- Lhb (PMID 21303948)
- Mecp2 (PMID 23440186)
- Mki67 (PMID 26877094)
- Ncor2 (PMID 18653720)
- Nos1 (PMID 26060449)
- Pcna (PMID 18839522)
- Pgr (PMID 15456929)
- Pomc (PMID 25812946)
- Prl (PMID 12810577)
- Pten (PMID 24464975)
- Ptgds (PMID 32753632)
- Ptgs2 (PMID 22446810)
- Pttg1 (PMID 27830003)
- Rac1 (PMID 24231043)
- S100g (PMID 12759100)
- Scd (PMID 36137816)
- Sirt1 (PMID 28067316)
- Slc2a1 (PMID 32403449)
- Sod2 (PMID 30194976)
- Spn (PMID 32172062)
- Star (PMID 23528252)
- Sult1e1 (PMID 24472609)
- Tfam (PMID 35887390)
- Tgfb1 (PMID 27025157)
- Tmprss2 (PMID 29643838)
- Tp53 (PMID 25344109)
- Tph2 (PMID 24066056)
- Vegfa (PMID 21513798)
- Vim (PMID 29323181)
- Wif1 (PMID 25963729)

Compound: bisphenol A (MeSH C006780)
